# uncharacterized protein
KEGG ortholog K09790

Functional classification:
- KEGG Orthology (KO) > Not Included in Pathway or Brite > Poorly characterized > Function unknown

Genes in model organisms:
- Escherichia coli K-12 MG1655: ybaN
- Pseudomonas aeruginosa PAO1: PA1439

Cross-references:
- COG: COG2832
